Flavonoid metabolism in Ocimum basilicum (Sweet basil)

Class: Flavonoid metabolism

Member: Flavonoid-6-hydroxylase, gene F6H, UniProt M1KXD0, EC 1.14.14.-
  genkwanin + reduced [NADPH--hemoprotein reductase] + O2 => scutellarein 7-methyl ether + oxidized [NADPH--hemoprotein reductase] + H2O [RHEA:73427] PMID:23184958
  (2S)-sakuranetin + reduced [NADPH--hemoprotein reductase] + O2 => (2S)-7-methylcarthamidin + oxidized [NADPH--hemoprotein reductase] + H2O + H(+) [RHEA:73431] PMID:23184958
  apigenin 4',7-dimethyl ether + reduced [NADPH--hemoprotein reductase] + O2 => ladanein + oxidized [NADPH--hemoprotein reductase] + H2O + H(+) [RHEA:73435] PMID:23184958
  (2S)-naringenin 4',7-dimethyl ether + reduced [NADPH--hemoprotein reductase] + O2 => (2S)-carthamidin-4',7-dimethyl ether + oxidized [NADPH--hemoprotein reductase] + H2O + H(+) [RHEA:73439] PMID:23184958
  Cofactors: heme
  Location: Membrane; Single-pass membrane protein
  Function: Hydroxylase involved in the biosynthesis of polymethoxylated flavonoids natural products such as nevadensin and salvigenin, aroma compounds which contribute to the flavor of sweet basil, and exhibit pharmacological activities such as anti-allergic, anti-oxidant, antibacterial, anti-proliferative, and anti-inflammatory effects (PubMed:23184958). Catalyzes the 6-hydroxylation of 7-O-methylated precursors such as the conversion of genkwanin (GENK) to scutellarein-7-methyl ether (SCU7Me) (PubMed:23184958). Can also use, with a lower efficiency, apigenin-7,4'-dimethyl ether (AdM), naringenin-7-methyl ether (SAK) and naringenin-7,4'-dimethyl ether (NdM) as substrates (PubMed:23184958).
  Evidence for the pathway: curator inference (PMID:30468448)
Member: Oxoglutarate-dependent flavonoid 7-O-demethylase 1, gene F7ODM1, UniProt A0A0B6CGH9, EC 1.14.13.-
  gardenin B + 2-oxoglutarate + O2 => nevadensin + formaldehyde + succinate + CO2 + H(+) [RHEA:73443] PMID:25378691
  8-hydroxysalvigenin + 2-oxoglutarate + O2 => pilosin + formaldehyde + succinate + CO2 [RHEA:73511] PMID:25378691
  Cofactors: Fe(2+), L-ascorbate
  Regulation: Inhibited by prohexadione-calcium, a 2-oxoglutarate-dependent dioxygenase (2-ODD) inhibitor, thus leading to a decreased abundance of nevadensin (NEV) and absence of pilosin (PIL) production, but to the accumulation of gardenin B (GARD B) and 8-hydroxysalvigenin (8-OH-SALV).
  Location: Cytoplasm
  Function: Oxoglutarate-dependent dioxygenase (2-ODD) acting as a flavonoid 7-O-demethylase involved in the biosynthesis of polymethoxylated flavonoids natural products such as nevadensin and salvigenin, aroma compounds which contribute to the flavor of sweet basil, and exhibit pharmacological activities such as anti-allergic, anti-oxidant, antibacterial, anti-proliferative, and anti-inflammatory effects (PubMed:25378691). Catalyzes the 7-O-demethylation of methoxylated flavones; mediates the conversion of 8-hydroxysalvigenin (8-OH-SALV) to pilosin (PIL) and of gardenin B (GARD B) to nevadensin (NEV) (PubMed:25378691).
  Evidence for the pathway: curator inference (PMID:30468448)
Member: Flavonoid 8-hydroxylase 1, chloroplastic, gene F8H-1, UniProt A0A076FFM5, EC 1.14.15.-
  salvigenin + 2 reduced [2Fe-2S]-[ferredoxin] + O2 + 2 H(+) => 8-hydroxysalvigenin + 2 oxidized [2Fe-2S]-[ferredoxin] + H2O [RHEA:73455] PMID:25139498
  Cofactors: [2Fe-2S] cluster
  Location: Plastid, chloroplast membrane; Multi-pass membrane protein. Cytoplasm
  Evidence for the pathway: curator inference (PMID:30468448)
Member: Flavonoid 8-hydroxylase 2, chloroplastic, gene F8H-2, UniProt A0A076FF10, EC 1.14.15.-
  salvigenin + 2 reduced [2Fe-2S]-[ferredoxin] + O2 + 2 H(+) => 8-hydroxysalvigenin + 2 oxidized [2Fe-2S]-[ferredoxin] + H2O [RHEA:73455] PMID:25139498
  Cofactors: [2Fe-2S] cluster
  Location: Plastid, chloroplast membrane; Multi-pass membrane protein. Cytoplasm
  Function: Rieske-type, PAO-family oxygenase involved in the biosynthesis of polymethoxylated flavonoids natural products such as nevadensin and salvigenin, aroma compounds which contribute to the flavor of sweet basil, and exhibit pharmacological activities such as anti-allergic, anti-oxidant, antibacterial, anti-proliferative, and anti-inflammatory effects (By similarity). Catalyzes the hydroxylation of salvigenin to produce 8-hydroxysalvigenin (8-OH-SALV) (By similarity).
  Evidence for the pathway: curator inference (PMID:30468448)
Member: Flavonoid 8-O-methyltransferase 1, gene F8OMT-1, UniProt S5DWK8, EC 2.1.1.-
  an 8-hydroxyflavone + S-adenosyl-L-methionine => an 8-methoxyflavone + S-adenosyl-L-homocysteine + H(+) [RHEA:73495] PMID:23747095
  4',7,8-trihydroxyflavone + S-adenosyl-L-methionine => 4',7-dihydroxy-8-methoxyflavone + S-adenosyl-L-homocysteine + H(+) [RHEA:73135] PMID:23747095
  7,8-dihydroxyflavone + S-adenosyl-L-methionine => 7-hydroxy-8-methoxyflavone + S-adenosyl-L-homocysteine + H(+) [RHEA:73507] PMID:23747095
  3',4',7,8-tetrahydroxyflavone + S-adenosyl-L-methionine => 3',4,7-trihydroxy-8-methoxyflavone + S-adenosyl-L-homocysteine + H(+) [RHEA:73503] PMID:23747095
  Regulation: Strongly inhibited by gardenin B (GARD B).
  Function: Cation-independent flavonoid 8-O-methyltransferase involved in the biosynthesis of polymethoxylated flavonoids natural products such as nevadensin and salvigenin, aroma compounds which contribute to the flavor of sweet basil, and exhibit pharmacological activities such as anti-allergic, anti-oxidant, antibacterial, anti-proliferative, and anti-inflammatory effects (PubMed:23747095). Catalyzes S-adenosylmethionine-dependent regioselective 8-O-methylation of flavonoids; mediates likely the conversion of pilosin (PIL) to nevadensin (NEV) and of 8-hydroxysalvigenin (8-OH-SALV) to gardenin B (GARD B) (PubMed:23747095). Can also use 3',4',7,8-tetrahydroxyflavone as substrate (PubMed:23747095). Accepts other unnatural O-diphenols including 7,8,4'-trihydroxy-flavone and 7-O-methyl-8-hydroxy-flavone, and, with a lower efficiency, 7,8-dihydroxy-flavone, as substrates (PubMed:23747095).
  Evidence for the pathway: curator inference (PMID:30468448)
Member: Flavonoid 7-O-methyltransferase 1, gene FOMT1, UniProt K0I977, EC 2.1.1.-, 2.1.1.232
  (2S)-naringenin + S-adenosyl-L-methionine => (2S)-sakuranetin + S-adenosyl-L-homocysteine + H(+) [RHEA:31539] PMID:22923679
  scutellarein + S-adenosyl-L-methionine => scutellarein 7-methyl ether + S-adenosyl-L-homocysteine [RHEA:73079] PMID:22923679
  apigenin + S-adenosyl-L-methionine => genkwanin + S-adenosyl-L-homocysteine + H(+) [RHEA:73071] PMID:22923679
  luteolin + S-adenosyl-L-methionine => luteolin 7-methyl ether + S-adenosyl-L-homocysteine + H(+) [RHEA:73075] PMID:22923679
  chrysoeriol + S-adenosyl-L-methionine => velutin + S-adenosyl-L-homocysteine [RHEA:73083] PMID:22923679
  diosmetin + S-adenosyl-L-methionine => luteolin 4',7-dimethyl ether + S-adenosyl-L-homocysteine [RHEA:73103] PMID:22923679
  acacetin + S-adenosyl-L-methionine => apigenin 4',7-dimethyl ether + S-adenosyl-L-homocysteine [RHEA:73107] PMID:22923679
  scutellarein 4'-methyl ether + S-adenosyl-L-methionine => ladanein + S-adenosyl-L-homocysteine [RHEA:73111] PMID:22923679
  Function: Flavonoid 7-O-methyltransferase involved in the biosynthesis of polymethoxylated flavonoids natural products such as nevadensin and salvigenin, aroma compounds which contribute to the flavor of sweet basil, and exhibit pharmacological activities such as anti-allergic, anti-oxidant, antibacterial, anti-proliferative, and anti-inflammatory effects (PubMed:22923679). Catalyzes S-adenosylmethionine-dependent regioselective 7-O-methylation of flavonoids; active on various hydroxylated flavonoid substrates, including apigenin (API) and luteolin (LUT), and, with a lower efficiency, scutellarein (SCU), naringenin (NAR), chrysoeriol (CHRYS), diosmetin (DIOS), acacetin (ACA) and scutellarein-7-methyl ether (SCU7Me) (PubMed:22923679).
  Evidence for the pathway: curator inference (PMID:30468448)
Member: Flavonoid 7-O-methyltransferase 2, gene FOMT2, UniProt K0II72, EC 2.1.1.-, 2.1.1.232
  scutellarein 4'-methyl ether + S-adenosyl-L-methionine => ladanein + S-adenosyl-L-homocysteine [RHEA:73111] PMID:22923679
  acacetin + S-adenosyl-L-methionine => apigenin 4',7-dimethyl ether + S-adenosyl-L-homocysteine [RHEA:73107] PMID:22923679
  diosmetin + S-adenosyl-L-methionine => luteolin 4',7-dimethyl ether + S-adenosyl-L-homocysteine [RHEA:73103] PMID:22923679
  chrysoeriol + S-adenosyl-L-methionine => velutin + S-adenosyl-L-homocysteine [RHEA:73083] PMID:22923679
  (2S)-naringenin + S-adenosyl-L-methionine => (2S)-sakuranetin + S-adenosyl-L-homocysteine + H(+) [RHEA:31539] PMID:22923679
  apigenin + S-adenosyl-L-methionine => genkwanin + S-adenosyl-L-homocysteine + H(+) [RHEA:73071] PMID:22923679
  luteolin + S-adenosyl-L-methionine => luteolin 7-methyl ether + S-adenosyl-L-homocysteine + H(+) [RHEA:73075] PMID:22923679
  scutellarein + S-adenosyl-L-methionine => scutellarein 7-methyl ether + S-adenosyl-L-homocysteine [RHEA:73079] PMID:22923679
  Evidence for the pathway: curator inference (PMID:30468448)
Member: Flavonoid 4'-O-methyltransferase 3, gene FOMT3, UniProt K0I7Q2, EC 2.1.1.-
  scutellarein 7-methyl ether + S-adenosyl-L-methionine => ladanein + S-adenosyl-L-homocysteine + H(+) [RHEA:73239] PMID:22923679
  cirsimaritin + S-adenosyl-L-methionine => salvigenin + S-adenosyl-L-homocysteine + H(+) [RHEA:73251] PMID:22923679
  cirsiliol + S-adenosyl-L-methionine => eupatorin + S-adenosyl-L-homocysteine + H(+) [RHEA:73259] PMID:22923679
  genkwanin + S-adenosyl-L-methionine => apigenin 4',7-dimethyl ether + S-adenosyl-L-homocysteine [RHEA:73263] PMID:22923679
  Regulation: Substrate inhibition by genkwanin (GENK) at concentrations above 2.5 mM.
  Evidence for the pathway: curator inference (PMID:30468448)
Member: Flavonoid 6-O-methyltransferase 4, gene FOMT4, UniProt K0I210, EC 2.1.1.-
  ladanein + S-adenosyl-L-methionine => salvigenin + S-adenosyl-L-homocysteine + H(+) [RHEA:73247] PMID:22923679
  scutellarein 7-methyl ether + S-adenosyl-L-methionine => cirsimaritin + S-adenosyl-L-homocysteine + H(+) [RHEA:73243] PMID:22923679
  Function: Flavonoid 6-O-methyltransferase involved in the biosynthesis of polymethoxylated flavonoids natural products such as nevadensin and salvigenin (SALV), aroma compounds which contribute to the flavor of sweet basil, and exhibit pharmacological activities such as anti-allergic, anti-oxidant, antibacterial, anti-proliferative, and anti-inflammatory effects (PubMed:22923679). Catalyzes S-adenosylmethionine-dependent regioselective 6-O-methylation of flavonoids; active on various hydroxylated flavonoid substrates, including scutellarein-7-methyl ether (SCU7Me) and ladanein (LAD) (PubMed:22923679).
  Evidence for the pathway: curator inference (PMID:30468448)
Member: Flavonoid 4'-O-methyltransferase 5, gene FOMT5, UniProt K0ICR0, EC 2.1.1.-
  genkwanin + S-adenosyl-L-methionine => apigenin 4',7-dimethyl ether + S-adenosyl-L-homocysteine [RHEA:73263] PMID:22923679
  cirsiliol + S-adenosyl-L-methionine => eupatorin + S-adenosyl-L-homocysteine + H(+) [RHEA:73259] PMID:22923679
  cirsimaritin + S-adenosyl-L-methionine => salvigenin + S-adenosyl-L-homocysteine + H(+) [RHEA:73251] PMID:22923679
  scutellarein 7-methyl ether + S-adenosyl-L-methionine => ladanein + S-adenosyl-L-homocysteine + H(+) [RHEA:73239] PMID:22923679
  (2S)-sakuranetin + S-adenosyl-L-methionine => (2S)-naringenin 4',7-dimethyl ether + S-adenosyl-L-homocysteine + H(+) [RHEA:73255] PMID:22923679
  Regulation: Substrate inhibition by genkwanin (GENK) at concentrations above 10 mM.
  Evidence for the pathway: curator inference (PMID:30468448)
Member: Flavonoid 6-O-methyltransferase 6, gene FOMT6, UniProt K0I986, EC 2.1.1.-
  ladanein + S-adenosyl-L-methionine => salvigenin + S-adenosyl-L-homocysteine + H(+) [RHEA:73247] PMID:22923679
  scutellarein 7-methyl ether + S-adenosyl-L-methionine => cirsimaritin + S-adenosyl-L-homocysteine + H(+) [RHEA:73243] PMID:22923679
  Function: Flavonoid 6-O-methyltransferase involved in the biosynthesis of polymethoxylated flavonoids natural products such as nevadensin and salvigenin, aroma compounds which contribute to the flavor of sweet basil, and exhibit pharmacological activities such as anti-allergic, anti-oxidant, antibacterial, anti-proliferative, and anti-inflammatory effects (PubMed:22923679). Catalyzes S-adenosylmethionine-dependent regioselective 6-O-methylation of flavonoids; active on various hydroxylated flavonoid substrates, including scutellarein-7-methyl ether (SCU7Me) and ladanein (LAD), and, with a lower efficiency, chrysoeriol (CHRYS) and cirsioliol (CIRL) (PubMed:22923679).
  Evidence for the pathway: curator inference (PMID:30468448)
Member: Cation-dependent phenylpropanoid and flavonoid 8-O-methyltransferase 1, gene PFOMT-1, UniProt S5DQS6, EC 2.1.1.-
  an 8-hydroxyflavone + S-adenosyl-L-methionine => an 8-methoxyflavone + S-adenosyl-L-homocysteine + H(+) [RHEA:73495] PMID:23747095
  4',7,8-trihydroxyflavone + S-adenosyl-L-methionine => 4',7-dihydroxy-8-methoxyflavone + S-adenosyl-L-homocysteine + H(+) [RHEA:73135] PMID:23747095
  3',4',7,8-tetrahydroxyflavone + S-adenosyl-L-methionine => 3',4,7-trihydroxy-8-methoxyflavone + S-adenosyl-L-homocysteine + H(+) [RHEA:73503] PMID:23747095
  3',4',7-trihydroxyflavone + S-adenosyl-L-methionine => 4',7-dihydroxy-3'-methoxyflavone + S-adenosyl-L-homocysteine + H(+) [RHEA:73499] PMID:23747095
  Cofactors: a divalent metal cation
  Function: Cation-dependent phenylpropanoid and flavonoid 8-O-methyltransferase involved in the biosynthesis of polymethoxylated flavonoids natural products such as nevadensin and salvigenin, aroma compounds which contribute to the flavor of sweet basil, and exhibit pharmacological activities such as anti-allergic, anti-oxidant, antibacterial, anti-proliferative, and anti-inflammatory effects (PubMed:23747095). May also act as a flavone 3'-O-methyltransferase (PubMed:23747095). Catalyzes S-adenosylmethionine-dependent regioselective 8-O-methylation of flavonoids; mediates likely the conversion of pilosin (PIL) to nevadensin (NEV) (PubMed:23747095). Can also use 3',4',7,8-tetrahydroxyflavone and 3',4',7-trihydroxyflavone as substrates (PubMed:23747095). Accepts other unnatural O-diphenols including luteolin and 7,8,4'-trihydroxy-flavone, cirsiliol, caffeic acid, 3,4-dihydroxylbenzaldehyde, and 3',4'-dihydroxy-flavone, and, with a lower efficiency, eriodictyol and catechol, as substrates (PubMed:23747095).
  Evidence for the pathway: curator inference (PMID:30468448)
